klf5a (ZFIN:ZDB-GENE-090312-167)
GO-CAM causal activity model. Organism: Danio rerio.

Annotated activities:
- klf5a acts causally upstream of or within digestive tract development [mutant phenotype: PMID 22609551]